Protein: ATF4 (activating transcription factor 4)
Species: Homo sapiens
Database: PhosphoSitePlus regulatory sites
Protein type: DNA-binding; Transcription factor
UniProt: P18848

Modified sites with a known effect (9):
- T107 phosphorylation: LGIDDLEtMPDDLLT | function: protein degradation | process: transcription, inhibited | PMID 25795775
- T114 phosphorylation: TMPDDLLtTLDDTCD | function: protein degradation | process: transcription, inhibited | PMID 25795775
- T115 phosphorylation: MPDDLLTtLDDTCDL | function: protein degradation | process: transcription, inhibited | PMID 25795775
- T119 phosphorylation: LLTTLDDtCDLFAPL | function: protein degradation | process: transcription, inhibited | PMID 25795775
- S215 phosphorylation: IKEEDTPsDNDSGIC | function: protein degradation | process: transcription, induced; signaling pathway regulation | note: ER-stress signaling pathway | PMID 23123191
- S219 phosphorylation: DTPSDNDsGICMSPE | function: protein degradation; protein stabilization; molecular association, regulation | process: transcription, altered | protein binding: BRD8 iso2 (induced); FBW1B (induced) | PMID 11238952; 18052253; 21706477
- S224 phosphorylation: NDSGICMsPESYLGS | function: molecular association, regulation | protein binding: FBW1B (induced) | PMID 18052253
- R239 dimethylation: PQHSPSTrGSPNRSL | function: protein stabilization | note: suppression of ER stress and cell death induced by tunicamycin treatment | PMID 31787756
- S245 phosphorylation: TRGSPNRsLPSPGVL | function: activity, induced | process: carcinogenesis, induced; cell growth, altered | PMID 15109498; 22052162
